Braf (MGI:MGI:88190)
GO-CAM causal activity model. Organism: Mus musculus.

Annotated activities:
- Braf acts causally upstream of or within negative regulation of synaptic vesicle exocytosis [mutant phenotype: PMID 23616533]
- Braf acts causally upstream of or within CD4-positive or CD8-positive, alpha-beta T cell lineage commitment [mutant phenotype: PMID 18228248]
- Braf acts causally upstream of or within positive regulation of ERK1 and ERK2 cascade [mutant phenotype: PMID 15199148, PMID 15784729, PMID 16342120, PMID 18228248, PMID 23334952, PMID 23616533]
- Braf acts causally upstream of or within alpha-beta T cell differentiation (results in acquisition of features of double-positive, alpha-beta thymocyte) [mutant phenotype: PMID 23334952]
- Braf acts causally upstream of or within thymus development [genetic interaction: PMID 18952847]
- Braf acts causally upstream of or within negative regulation of neuron apoptotic process (occurs in cerebral cortex) [mutant phenotype: PMID 16980614]
- Braf acts causally upstream of or within myeloid progenitor cell differentiation (results in acquisition of features of common myeloid progenitor) [mutant phenotype: PMID 15784729]
- Braf acts causally upstream of or within positive regulation of axon regeneration [direct assay: PMID 24733831]
- Braf acts causally upstream of or within face development [genetic interaction: PMID 18952847]
- Braf acts causally upstream of or within regulation of axon regeneration [genetic interaction: PMID 24733831]
- Braf acts causally upstream of or within negative regulation of neuron apoptotic process (occurs in forebrain) [mutant phenotype: PMID 16980614]
- Braf acts causally upstream of or within visual learning [mutant phenotype: PMID 16342120]
- Braf acts causally upstream of or within regulation of T cell differentiation [mutant phenotype: PMID 18228248]
- Braf acts causally upstream of or within long-term synaptic potentiation [mutant phenotype: PMID 16342120]
- Braf acts causally upstream of or within T cell receptor signaling pathway [direct assay: PMID 18228248]
- Braf acts causally upstream of or within positive T cell selection [mutant phenotype: PMID 23334952]
- Braf acts causally upstream of or within somatic stem cell population maintenance (acts on population of epithelial fate stem cell) [genetic interaction: PMID 23022482]
- Braf acts causally upstream of or within positive regulation of stress fiber assembly [genetic interaction, mutant phenotype: PMID 15199148]
- Braf acts causally upstream of or within thyroid gland development [genetic interaction: PMID 18952847]
- Braf acts causally upstream of or within positive regulation of substrate adhesion-dependent cell spreading [mutant phenotype: PMID 15199148]
- Braf acts causally upstream of or within regulation of cell population proliferation [genetic interaction: PMID 22891351]
- Braf acts causally upstream of or within cell differentiation (occurs in mouse) [genetic interaction: PMID 10704835]
- Braf acts causally upstream of or within positive regulation of gene expression [genetic interaction: PMID 24733831]
- Braf acts causally upstream of or within negative regulation of endothelial cell apoptotic process [mutant phenotype: PMID 9207797]
- Braf acts causally upstream of or within head morphogenesis [mutant phenotype: PMID 24733831]
- Braf acts causally upstream of or within negative regulation of fibroblast migration [mutant phenotype: PMID 15199148]
- Braf acts causally upstream of or within CD4-positive, alpha-beta T cell differentiation [mutant phenotype: PMID 23334952]
- Braf acts causally upstream of or within cellular response to xenobiotic stimulus [direct assay: PMID 22628551]
- Braf acts causally upstream of or within positive regulation of axonogenesis [genetic interaction: PMID 24733831]
- Braf has protein binding; input Bag1 [physical interaction: PMID 16116448]
- Braf has protein binding; input Bad [physical interaction: PMID 16116448]
- Braf has protein binding; input Rnf149 [physical interaction: PMID 22628551]
- Braf has protein binding; input Akt1 [physical interaction: PMID 16116448]
Other statements:
- Braf (located in cell body) [direct assay: PMID 16980614]
- Braf (located in cytoplasm (part of early embryonic cell (metazoa); part of embryo)) [direct assay: PMID 15736129]
- Braf (located in mitochondrion (part of motor neuron; part of future spinal cord)) [direct assay: PMID 16116448]
- Braf (located in neuron projection (part of medulla oblongata lateral wall; part of CNS neuron (sensu Vertebrata))) [direct assay: PMID 16980614]
- Braf (located in plasma membrane (part of embryo; part of early embryonic cell (metazoa))) [direct assay: PMID 15736129]